Panax notoginseng extract
Sus scrofa, Comparative Toxicogenomics Database, MeSH C519374

Panax notoginseng extract results in decreased expression of protein:
- IL10, IL4 (PMID 25721049)

Panax notoginseng extract results in increased expression of protein:
- IL2 (PMID 25721049)
